MOGAT2 (Homo sapiens): relations recorded in Comparative Toxicogenomics Database
Gene-to-gene relations here were derived automatically, often by joining two papers through a shared chemical. They need not mean that one gene acts on the other.

MOGAT2 is affected by 2,3,7,8-tetrachlorodibenzodioxine [PMID 21998131, 28213091]; CGP 52608 [PMID 28238834]; O-methyleugenol [PMID 32234424]; benzo[a]pyrene [PMID 22316170, 27901495, 32234424]; calcitriol [PMID 21592394]; cyclosporin A [PMID 25562108]; fonofos [PMID 22847954]; nickel atom [PMID 24768652, 25583101]; paracetamol [PMID 22230336]; parathion [PMID 22847954]; perfluorononanoic acid [PMID 32588087]; quercetin [PMID 21632981]; terbufos [PMID 22847954]; testosterone [PMID 21592394]; urethane [PMID 28818685].
MOGAT2 is in a complex with RORA.